Reaction: 4 Oxopentanoate (MNXM1091974) [side 1] = 4 Oxopentanoate (MNXM1091974) [side 2]
Mass and charge balanced. Transport between compartments.
Compounds:
- 4 Oxopentanoate (MNXM1091974; biggM:4oxptn)

The same reaction in each source database:
- BiGG: 4 Oxopentanoate [periplasm] = 4 Oxopentanoate [extracellular]
- BiGG: 4 Oxopentanoate [model boundary] = 4 Oxopentanoate [extracellular]

Names: 4 Oxopentanoate transport via diffusion; 4 Oxopentanoate exchange

Source identifiers: BiGG 4OXPTNtex, BiGG EX_4oxptn_e
MetaNetX MNXR156387
